L-proline biosynthesis in Geobacillus sp. (strain WCH70)

Class: Amino-acid biosynthesis

Sub-pathway: L-glutamate 5-semialdehyde from L-glutamate
Step 1 of 2: Glutamate 5-kinase, gene proB (GWCH70_2016), UniProt C5D2V1, EC 2.7.2.11
  L-glutamate + ATP = L-glutamyl 5-phosphate + ADP [RHEA:14877]
  Location: Cytoplasm
  Function: Catalyzes the transfer of a phosphate group to glutamate to form L-glutamate 5-phosphate.
  Evidence for the pathway: by sequence model
Step 2 of 2: Gamma-glutamyl phosphate reductase, gene proA (GWCH70_2017), UniProt C5D2V2, EC 1.2.1.41
  L-glutamate 5-semialdehyde + phosphate + NADP(+) = L-glutamyl 5-phosphate + NADPH + H(+) [RHEA:19541]
  Location: Cytoplasm
  Function: Catalyzes the NADPH-dependent reduction of L-glutamate 5-phosphate into L-glutamate 5-semialdehyde and phosphate. The product spontaneously undergoes cyclization to form 1-pyrroline-5-carboxylate.
  Evidence for the pathway: by sequence model

Sub-pathway: L-glutamate 5-semialdehyde from L-ornithine
Step 1 of 1: Ornithine aminotransferase, gene rocD (GWCH70_0686), UniProt C5D6R2, EC 2.6.1.13
  a 2-oxocarboxylate + L-ornithine = L-glutamate 5-semialdehyde + an L-alpha-amino acid [RHEA:13877]
  Cofactors: pyridoxal 5'-phosphate
  Location: Cytoplasm
  Function: Catalyzes the interconversion of ornithine to glutamate semialdehyde.
  Evidence for the pathway: by sequence model
